Caption: Depicted are cell populations with possible expression of the immune checkpoint molecules PD-L1 and PD-1. Notably, these molecules are upregulated by IFNγ. The binding between PD-L1 and PD-1 inhibits the functions of the PD-1-bearing target cell. DC = dendritic cell; M = macrophage; TC = tumor cell; EC = endothelial cell; Treg = regulatory T cell; Breg = regulatory B cell; B = B cell, Th1 = T helper 1 cell; Th2 = T helper 2 cell; cyTC = cytotoxic T cell; NK = natural killer cell; γδT = γδ T cell.
Paper: The PD-1/PD-L1 Pathway: A Perspective on Comparative Immuno-Oncology. Sandra Schöniger, et al. Animals (Basel). 2022 Oct;12(19):2661. PMC9558501, F2
Pathway figure: PD-1/PD-L1 Pathway: A Perspective on Comparative Immuno-Oncology
